Caption: Regulatory networks and functional predictions of ncRNAs and targets. The dark blue squares represent GO IDs; the turquoise blue squares represent KEGG pathway IDs; the diamonds, triangles, Vs and ellipses represent miRNAs, lncRNAs, circRNAs and mRNAs, respectively. For the RNAs, red indicates OLI, and green indicates CLI. (a) Regulatory networks of miRNAs. (b) regulatory networks of lncRNAs. (c) Regulatory networks of circRNAs.
Paper: Genome-wide analysis of RNAs associated with Populus euphratica Oliv. heterophyll morphogenesis. Shao-Wei Qin, et al. Sci Rep. 2018;8:17248. PMC6250686, F6
Pathway figure: Regulatory networks and functional predictions of ncRNAs and targets
